A KEGG ortholog group

## Pathways
* Regulation of actin cytoskeleton (map04810)

The ortholog described above: FYVE, RhoGEF and PH domain containing 3
KEGG ortholog K05722
Symbol: FGD3

## Genes in model organisms
* Homo sapiens (human): FGD3
* Mus musculus (house mouse): Fgd3
* Rattus norvegicus (rat): Fgd3
* Danio rerio (zebrafish): fgd

## References
* Hayakawa M et al. Novel insights into FGD3, a putative GEF for Cdc42, that undergoes SCF(FWD1/beta-TrCP)-mediated proteasomal degradation analogous to that of its homologue FGD1 but regulates cell morphology and motility differently from FGD1. Genes Cells 13:329-42 (2008) doi:10.1111/j.1365-2443.2008.01168.x
